Regulated entity: SLC12A5
Type: protein
Organism: Homo sapiens
Identifier: Q9H2X9
Protein name: Solute carrier family 12 member 5

Curated causal relations that act on it:
1. WNK1 (Serine/threonine-protein kinase WNK1) down-regulates the activity of SLC12A5 by phosphorylation.
  Evidence (PMID 23300475; Homo sapiens): The activity of the neuronal specific KCC2 had recently been shown to be regulated by the WNK1 kinase, where phosphorylation decreased KCC2 activation . WNK1 phosphorylation of KCC2 occurs in immature neurons but is absent in adult neurons , , emphasizing a developmental role.
2. WNK3 (Serine/threonine-protein kinase WNK3) down-regulates the activity of SLC12A5 by phosphorylation.
  Evidence (PMID 21613606): We have shown that with-no-lysine kinase 3 (WNK3) possesses several properties that suggest it could be the Cl−/volume-sensitive regulatory kinase that, in association with protein phosphatases, reciprocally modifies the phosphorylation/dephosphorylation states of the SLC12 proteins and thus their activities WNK3 activates NKCC1/2 and NCC and inhibits the KCCs